4-hydroxyphenylacetate 1-monooxygenase
EC 1.14.13.18
Class: Oxidoreductases > Acting on paired donors, with incorporation or reduction of molecular oxygen > With NADH or NADPH as one donor, and incorporation of one atom of oxygen into the other donor
Systematic name: 4-hydroxyphenylacetate,NAD(P)H:oxygen oxidoreductase (1-hydroxylating)
Also called: 4-hydroxyphenylacetate 1-hydroxylase; 4-hydroxyphenylacetic 1-hydroxylase; 4-HPA 1-hydroxylase

Reaction:
* 4-hydroxyphenylacetate + NAD(P)H + H+ + O2 = homogentisate + NAD(P)+ + H2O

Reactions in KEGG:
* 4-Hydroxyphenylacetate + Oxygen + NADH + H+ <=> Homogentisate + NAD+ + H2O (R02514)
* 4-Hydroxyphenylacetate + Oxygen + NADPH + H+ <=> Homogentisate + NADP+ + H2O (R02516)

Substrates:
* 4-hydroxyphenylacetate; NADH; NADPH; H+; O2

Products:
* homogentisate; NAD+; NADP+; H2O

Pathways:
* Tyrosine metabolism (map00350)
* Microbial metabolism in diverse environments (map01120)

Comment:
* A flavoprotein (FAD). Also acts on 4-hydroxyhydratropate (forming 2-methylhomogentisate) and on 4-hydroxyphenoxyacetate (forming hydroquinone and glycolate).

History:
* EC 1.14.13.18 created 1976

References:
* Hareland WA et al. Metabolic function and properties of 4-hydroxyphenylacetic acid 1-hydroxylase from Pseudomonas acidovorans. J Bacteriol 121:272-85 (1975) PMID:234937
